Exiting from uncharted territory: hepatitis C virus assembles in mouse cell lines
Exiting from uncharted territory: hepatitis C virus assembles in mouse cell lines. Margaret A. Scull, et al. Hepatology. ;55(2):645-648. PMC3270883, Fig 1

Expression of human CD81 and OCLN is sufficient for HCV to gain entry into mouse cells. These cells allow HCV genome translation, but replication is limited (, , ). Long et al. demonstrate that assembly and egress are possible in murine cells with sufficient expression of either mouse or human apoE (). ApoE may play a role early in HCV assembly via interaction with NS5A (apoE*) (), and/or be later incorporated into the virion via VLDL association. Pre-VLDL is formed by co-translational lipidation of apoB by microsomal triglyceride transfer protein (MTP) in the rough ER. Lipid enrichment and apoE addition (resulting in a mature, lower density VLDL) and HCV interaction may take place in the smooth ER (apoE**), or in a post-ER stage, as the particle passes through the Golgi (apoE***) (reviewed in (, )). These lipoviral particles (LVPs) are then transported along the VLDL secretory pathway as their route of egress from the infected cell.

Possible Homo sapiens genes, matched automatically to the figure's text: SCARB1, CLDN1, CD81, OCLN, LDLR, APOE
